IDH3G (HGNC:5386)
Organism: Homo sapiens
Type: Gene Ontology causal activity model
Gene products: IDH3G

Other statements:
- IDH3G (part of isocitrate dehydrogenase complex (NAD+)) [PMID 28139779]